A Model of HIV-1 Pathogenesis (CellML model)

Publication: PMID 10701304

This is the original unchecked version of the model imported from the previous CellML model repository, 24-Jan-2006.
In recent years, clinical research together with mathematical modelling has enhanced our understanding of HIV-1 infection dynamics. For example, the introduction of a new class of antiretroviral drugs called protease inhibitors has helped to define the kinetic parameters underlying HIV-1 infection. However, many of the mathematical models that have been developed have incorrectly assumed that drug treatments are 100 percent effective, and that upon infection, a cell immediately begins to produce virus.
In HIV-1 infection, the virus life cycle plays a crucial role in disease progression. The binding of a viral particle to a receptor on a target T-cell initiates a cascade of of events that can lead to the targeted cell becoming productively infected, that is, producing new virus (see below). There is a significant time delay between initial viral entry into a cell and subsequent viral production.
In 2000, Nelson et al. published a mathematical model of HIV-1 pathogenesis that included an intracellular delay in the initiation of virus production. Their model also allowed for the fact that the effects of drugs can be less than perfect. Analysis showed that when drug efficacy is less than perfect, as is frequently the case in vivo, the predicted rate of decline in plasma virus concentration depends on three factors: the death rate of infected, virus producing T-cells, the efficacy of the drug therapy, and the length of the time delay between infection of a T-cell and virus production. From their model, Nelson et al. suggest that previous estimates of infected cell loss rates may be unrealistic and could be improved upon by considering more realistic models of viral infection.
The complete original paper reference is cited below:
A model of HIV-1 pathogenesis that includes an intracellular delay, Patrick W. Nelson, James D. Murray, and Alan S. Perelson, 2000, Mathematical Biosciences, 163, 201-215. PubMed ID: 10701304

Component environment
  values: lambda = 5 cells per mm3, delta_1 = 0.03 cells per day, delta = 0.5 cells per day, np = 1, c = 3 virons per day, k = 3.43e-05 ml per virons per day, N = 480 virons per cell
Component uninfected_T_cells
  values: T2 = 180 cells per mm3
  T = 180
  d(T2)/dtime = lambda * 1 - delta_1 * T / 1 - k * VI * T
Component infected_T_cells
  values: T_in = 3.6 cells per mm3
  d(T_in)/dtime = k * VI * T - delta * 1 * T_in
Component infectious_virus
  values: VI = 134000 virons per ml
  d(VI)/dtime = (1 - np) * N * delta * T_in / (1 * 1) - c * VI / 1
  log_VI = log10(VI / 1)
Component non_infectious_virus
  values: VNI = 0 virons per ml
  d(VNI)/dtime = np * N * delta * T_in / (1 * 1) - c * VNI / 1
Component total_virus
  virus_total = VI + VNI